Possible Mus musculus genes, matched automatically to the figure's text: 1T, It, Ahr

Caption: Mechanisms of IDO pathway activity in immune tolerance. The enzyme IDO catalyzes the initial and rate-limiting step in the catabolism of tryptophan along the kynurenine pathway. Accordingly, IDO can provoke tryptophan shortage, which results in mTORC1 inhibition and GCN2 activation, in turn leading to anergy of effector T cells. Tryptophan’s degradation leads to production of bioactive kynurenine pathway compounds, which activate the AHR, resulting in promotion of Treg differentiation. TC, tumor cell; DC, dendritic cell; MФ, macrophage; EC, endothelial cell; FB, fibroblast; IDO, indoleamine-2,3-dioxygenase 1; Trp, tryptophan; Krn, kynurenine; mTORC1, mechanistic target of rapamycin (serine/threonine kinase) complex 1; GCN2, general control nondepressible-2; AHR, aryl hydrocarbon receptor; Treg, regulatory T cell
Paper: Targeting the indoleamine 2,3-dioxygenase pathway in cancer. Yong Wha Moon, et al. J Immunother Cancer. 2015;3:51. PMC4678703, F1
Pathway figure: Mechanisms of IDO pathway activity in immune tolerance
